LIPC (Homo sapiens): relations recorded in HumanCyc
These relations were computed from reaction records, so a cited paper may support only one of the underlying steps.

LIPC catalyses a step that follows the step catalysed by DGAT1; DGAT2; MOGAT1; MOGAT3.
LIPC catalyses a step that precedes the step catalysed by ADH7; AGK; CEPT1 [PMID 10191259]; DGAT1; DGAT2; DGKA; DGKB; DGKD; DGKE; DGKG; DGKH; DGKI; DGKK; DGKQ; DGKZ; HSD17B6; MOGAT1; MOGAT3; RBP4 [PMID 2444024]; RDH16 [PMID 9677409]; SDR16C5 [PMID 18926804]; SELENOI [PMID 17132865].